A compound

[Properties]
Formula: C29H20ClN7O11S3
Exact mass: 773.0071
Mol weight: 774.1574

This compound is Reactive blue 2.
KEGG compound C13746

[Cross-references]
CAS: 12236-82-7
PubChem: 586335
ChEBI: 168773 34946
NIKKAJI: J306.568E
